CRT 0066101
Homo sapiens, Comparative Toxicogenomics Database, MeSH C551536

CRT 0066101 results in decreased expression of mRNA:
- BGLAP, PTK2, RUNX2, SPP1 (PMID 36740185)
- ALPL (PMID 37562720)

CRT 0066101 results in decreased expression of protein:
- CDH2, VIM (PMID 37562720)
- PRKD2, RUNX2 (PMID 36740185)
- MKI67 (PMID 24634417)

CRT 0066101 results in decreased phosphorylation of protein:
- AKT1, MAPK1, MAPK3, PRKD2 (PMID 24634417)

CRT 0066101 results in increased cleavage of protein:
- CASP3, PARP1 (PMID 24634417)

CRT 0066101 results in increased expression of protein:
- CDH1 (PMID 37562720)
- KRT18 (PMID 24634417)

Interactions in context:
- CRT 0066101 inhibits the reaction [Tetradecanoylphorbol Acetate results in increased expression of BGLAP protein] (PMID 37562720)
- CRT 0066101 inhibits the reaction [Lipopolysaccharides results in increased expression of IL1B mRNA] (PMID 37182445)
- CRT 0066101 inhibits the reaction [Lipopolysaccharides results in increased secretion of IL1B protein] (PMID 37182445)
- CRT 0066101 inhibits the reaction [Lipopolysaccharides results in increased expression of IL6 mRNA] (PMID 37182445)
- CRT 0066101 inhibits the reaction [Lipopolysaccharides results in increased secretion of IL6 protein] (PMID 37182445)
- CRT 0066101 inhibits the reaction [Lipopolysaccharides results in increased phosphorylation of MAPK1 protein] (PMID 37182445)
- CRT 0066101 inhibits the reaction [Tetradecanoylphorbol Acetate results in increased phosphorylation of MAPK1 protein] (PMID 37562720)
- CRT 0066101 inhibits the reaction [Lipopolysaccharides results in increased phosphorylation of MAPK3 protein] (PMID 37182445)
- CRT 0066101 inhibits the reaction [Tetradecanoylphorbol Acetate results in increased phosphorylation of MAPK3 protein] (PMID 37562720)
- CRT 0066101 inhibits the reaction [Lipopolysaccharides results in increased phosphorylation of MAPK8 protein] (PMID 37182445)
- [CRT 0066101 co-treated with Lipopolysaccharides] results in decreased expression of MYD88 protein (PMID 37182445)
- CRT 0066101 inhibits the reaction [Lipopolysaccharides results in increased phosphorylation of NLRP3 protein] (PMID 37182445)
- CRT 0066101 inhibits the reaction [Tetradecanoylphorbol Acetate results in increased phosphorylation of PRKD1 protein] (PMID 37562720)
- CRT 0066101 inhibits the reaction [Lipopolysaccharides results in increased expression of and results in increased phosphorylation of PRKD2 protein] (PMID 37182445)
- CRT 0066101 inhibits the reaction [Tetradecanoylphorbol Acetate results in increased phosphorylation of PRKD2 protein] (PMID 24634417, 37562720)
- CRT 0066101 results in decreased expression of and results in decreased phosphorylation of PRKD2 protein (PMID 37182445)
- CRT 0066101 inhibits the reaction [Tetradecanoylphorbol Acetate results in increased expression of PTK2 protein] (PMID 37562720)
- CRT 0066101 inhibits the reaction [Lipopolysaccharides results in increased phosphorylation of RELA protein] (PMID 37182445)
- CRT 0066101 inhibits the reaction [Tetradecanoylphorbol Acetate results in increased expression of RUNX2 protein] (PMID 37562720)
- RUNX2 protein affects the susceptibility to CRT 0066101 (PMID 37562720)
- CRT 0066101 inhibits the reaction [Tetradecanoylphorbol Acetate results in increased expression of SPP1 protein] (PMID 37562720)
- CRT 0066101 inhibits the reaction [Lipopolysaccharides results in increased expression of TNF mRNA] (PMID 37182445)
- CRT 0066101 inhibits the reaction [Lipopolysaccharides results in increased secretion of TNF protein] (PMID 37182445)

Effects on cell and tissue processes:
- CRT 0066101 results in increased apoptotic process, in Ovary, Epithelial Cells, Cell Line, Tumor (PMID 37562720)
- CRT 0066101 results in increased apoptotic process, in Colon, Cell Line, Tumor (PMID 24634417)
- CRT 0066101 results in increased apoptotic process, in HCT116 Cells (PMID 24634417)
- [CRT 0066101 results in increased apoptotic process] which results in increased cleavage of PARP1 protein, in Ovary, Epithelial Cells, Cell Line, Tumor (PMID 37562720)
- [CRT 0066101 results in increased apoptotic process] which results in increased expression of KRT18 protein, in HCT116 Cells (PMID 24634417)
- RUNX2 protein inhibits the reaction [CRT 0066101 results in increased apoptotic process], in Ovary, Epithelial Cells, Cell Line, Tumor (PMID 37562720)
- CRT 0066101 inhibits the reaction [Norepinephrine results in increased artery smooth muscle contraction], in Aorta, Myocytes, Smooth Muscle, Cells, Cultured (PMID 37963515)
- CRT 0066101 results in decreased cell chemotaxis, in Ovary, Epithelial Cells, Cell Line, Tumor (PMID 37562720)
- CRT 0066101 results in decreased cell chemotaxis, in PC-3 Cells (PMID 36740185)
- CRT 0066101 results in decreased cell migration, in Ovary, Epithelial Cells, Cell Line, Tumor (PMID 37562720)
- RUNX2 protein inhibits the reaction [CRT 0066101 results in decreased cell migration], in Ovary, Epithelial Cells, Cell Line, Tumor (PMID 37562720)
- CRT 0066101 results in decreased cell population proliferation, in Ovary, Epithelial Cells, Cell Line, Tumor (PMID 37562720)
- CRT 0066101 results in decreased cell population proliferation, in PC-3 Cells (PMID 36740185)
- CRT 0066101 results in decreased cell population proliferation, in Prostate, Cell Line, Tumor (PMID 36740185)
- CRT 0066101 results in decreased cell population proliferation, in Colon, Cell Line, Tumor (PMID 24634417)
- CRT 0066101 results in decreased cell population proliferation, in HCT116 Cells (PMID 24634417)
- [CRT 0066101 results in decreased cell population proliferation] which results in decreased expression of MKI67 protein, in HCT116 Cells (PMID 24634417)
- CRT 0066101 results in decreased cellular metabolic process, in Ovary, Epithelial Cells, Cell Line, Tumor (PMID 37562720)
- CRT 0066101 results in decreased cellular metabolic process, in Colon, Cell Line, Tumor (PMID 24634417)
- CRT 0066101 results in decreased cellular metabolic process, in HCT116 Cells (PMID 24634417)
- RUNX2 protein inhibits the reaction [CRT 0066101 results in decreased cellular metabolic process], in Ovary, Epithelial Cells, Cell Line, Tumor (PMID 37562720)
- [CRT 0066101 affects mitotic cell cycle process] which results in increased G2/M transition of mitotic cell cycle, in Ovary, Epithelial Cells, Cell Line, Tumor (PMID 37562720)
- [CRT 0066101 affects mitotic cell cycle process] which results in increased G2/M transition of mitotic cell cycle, in Colon, Cell Line, Tumor (PMID 24634417)
- [CRT 0066101 affects mitotic cell cycle process] which results in increased G2/M transition of mitotic cell cycle, in HCT116 Cells (PMID 24634417)
- Carboplatin promotes the reaction [[CRT 0066101 affects lipid oxidation] which results in increased abundance of Malondialdehyde], in Lung, Cell Line, Tumor (PMID 37951334)
- Carboplatin promotes the reaction [[CRT 0066101 affects lipid oxidation] which results in increased abundance of Malondialdehyde], in A549 Cells (PMID 37951334)
- CRT 0066101 affects lipid oxidation, in Lung, Cell Line, Tumor (PMID 37951334)
- CRT 0066101 affects lipid oxidation, in A549 Cells (PMID 37951334)
- [CRT 0066101 affects lipid oxidation] which results in increased abundance of Malondialdehyde, in Lung, Cell Line, Tumor (PMID 37951334)
- [CRT 0066101 affects lipid oxidation] which results in increased abundance of Malondialdehyde, in A549 Cells (PMID 37951334)
- CRT 0066101 promotes the reaction [[Carboplatin affects lipid oxidation] which results in increased abundance of Malondialdehyde], in Lung, Cell Line, Tumor (PMID 37951334)
- CRT 0066101 promotes the reaction [[Carboplatin affects lipid oxidation] which results in increased abundance of Malondialdehyde], in A549 Cells (PMID 37951334)
- CRT 0066101 affects mitotic cell cycle process, in Ovary, Epithelial Cells, Cell Line, Tumor (PMID 37562720)
- CRT 0066101 affects mitotic cell cycle process, in Colon, Cell Line, Tumor (PMID 24634417)
- CRT 0066101 affects mitotic cell cycle process, in HCT116 Cells (PMID 24634417)
- [CRT 0066101 affects mitotic cell cycle process] which results in decreased mitotic G1 phase, in Colon, Cell Line, Tumor (PMID 24634417)
- [CRT 0066101 affects mitotic cell cycle process] which results in decreased mitotic G1 phase, in HCT116 Cells (PMID 24634417)
- Carboplatin promotes the reaction [[CRT 0066101 affects reactive oxygen species metabolic process] which results in increased abundance of Reactive Oxygen Species], in Lung, Cell Line, Tumor (PMID 37951334)
- Carboplatin promotes the reaction [[CRT 0066101 affects reactive oxygen species metabolic process] which results in increased abundance of Reactive Oxygen Species], in A549 Cells (PMID 37951334)
- CRT 0066101 affects reactive oxygen species metabolic process, in Lung, Cell Line, Tumor (PMID 37951334)
- CRT 0066101 affects reactive oxygen species metabolic process, in A549 Cells (PMID 37951334)
- [CRT 0066101 affects reactive oxygen species metabolic process] which results in increased abundance of Reactive Oxygen Species, in Lung, Cell Line, Tumor (PMID 37951334)
- [CRT 0066101 affects reactive oxygen species metabolic process] which results in increased abundance of Reactive Oxygen Species, in A549 Cells (PMID 37951334)
- CRT 0066101 promotes the reaction [[Carboplatin affects reactive oxygen species metabolic process] which results in increased abundance of Reactive Oxygen Species], in Lung, Cell Line, Tumor (PMID 37951334)
- CRT 0066101 promotes the reaction [[Carboplatin affects reactive oxygen species metabolic process] which results in increased abundance of Reactive Oxygen Species], in A549 Cells (PMID 37951334)
- CRT 0066101 promotes the reaction [[erastin affects reactive oxygen species metabolic process] which results in increased abundance of Reactive Oxygen Species], in A549 Cells (PMID 37951334)
- CRT 0066101 promotes the reaction [[erastin affects reactive oxygen species metabolic process] which results in increased abundance of Reactive Oxygen Species], in Lung, Cell Line, Tumor (PMID 37951334)
- CRT 0066101 results in decreased wound healing, spreading of cells, in Ovary, Epithelial Cells, Cell Line, Tumor (PMID 37562720)
- CRT 0066101 results in decreased wound healing, spreading of cells, in PC-3 Cells (PMID 36740185)
- CRT 0066101 results in decreased wound healing, spreading of cells, in Prostate, Cell Line, Tumor (PMID 36740185)
